anagrelide
Homo sapiens, Comparative Toxicogenomics Database, MeSH C021139

Anagrelide results in increased expression of mRNA:
- PDGFB (PMID 15682418)

Anagrelide results in decreased expression of mRNA:
- TGFB1 (PMID 15682418)

Interactions in context:
- anagrelide inhibits the reaction [THPO protein results in increased expression of FLI1 mRNA] (PMID 20586925)
- anagrelide inhibits the reaction [THPO protein results in increased expression of GATA1 mRNA] (PMID 20586925)
- anagrelide inhibits the reaction [THPO protein results in increased expression of GATA1 protein] (PMID 20586925)
- anagrelide inhibits the reaction [THPO protein results in increased expression of ITGA2B mRNA] (PMID 20586925)
- anagrelide inhibits the reaction [THPO protein results in increased expression of MPL mRNA] (PMID 20586925)
- anagrelide inhibits the reaction [THPO protein results in increased expression of NF-E2 mRNA] (PMID 20586925)
- anagrelide inhibits the reaction [THPO protein results in increased expression of ZFPM1 mRNA] (PMID 20586925)
